Relations of Homo sapiens DLGAP1-AS3 in Comparative Toxicogenomics Database, through Pathway Commons

DLGAP1-AS3 is affected by butanal [PMID 26079696]; pentanal [PMID 26079696].